Reaction: 2-Acyl-sn-glycero-3-phosphocholine + 11-cis-retinyl hexadecanoate = 11-cis-retinol + a 1-hexadecanoyl-2-acyl-sn-glycero-3-phosphocholine
Not balanced or not checked.
Compounds:
- 2-Acyl-sn-glycero-3-phosphocholine (MNXM1108088; keggC:C04233), C9H20NO7P*, charge 1, SMILES [*]C(=O)O[C@H](CO)COP(=O)(O)OCC[N+](C)(C)C
- 11-cis-retinyl hexadecanoate (MNXM1371269; chebi:16254), C36H60O2, charge 0, SMILES CCCCCCCCCCCCCCCC(=O)OC/C=C(C)/C=C\C=C(C)\C=C\C1=C(C)CCCC1(C)C
- 11-cis-retinol (MNXM1363772; chebi:16302), C20H30O, charge 0, SMILES CC1=C(/C=C/C(C)=C/C=C\C(C)=C\CO)C(C)(C)CCC1
- a 1-hexadecanoyl-2-acyl-sn-glycero-3-phosphocholine (MNXM727588; chebi:77369), C25H49NO8P*, charge 0, SMILES [*]C(=O)O[C@H](COC(=O)CCCCCCCCCCCCCCC)COP(=O)([O-])OCC[N+](C)(C)C

The same reaction in each source database:
- KEGG: Palmitoylphosphatidylcholine + 11-cis-Retinol <=> 11-cis-Retinyl palmitate + 2-Acyl-sn-glycero-3-phosphocholine

Names: phosphatidylcholine:retinol O-acyltransferase; phosphatidylcholine--retinol O-acyltransferase
EC numbers: 2.3.1.135 (phosphatidylcholine--retinol O-acyltransferase)
Source identifiers: KEGG R08389
MetaNetX MNXR150242
